PENK (proenkephalin)
Signalling relations curated in SPIKE. Organism: Homo sapiens.

- Upstream: NFkB activates (+) PENK by transcription regulation [Rattner a 1991, PMID 1990263]